MNXR203089: reaction in the MetaNetX namespace

Reaction: GDP + dATP = GTP + dADP
Mass and charge balanced.
Compounds:
- GDP (MNXM1103285; chebi:58189), C10H12N5O11P2, charge -3, SMILES NC1=NC2=C(N=CN2[C@@H]2O[C@H](COP(=O)([O-])OP(=O)([O-])[O-])[C@@H](O)[C@H]2O)C(=O)N1
- dATP (MNXM286; chebi:61404), C10H12N5O12P3, charge -4, SMILES NC1=NC=NC2=C1N=CN2[C@H]1C[C@H](O)[C@@H](COP(=O)([O-])OP(=O)([O-])OP(=O)([O-])[O-])O1
- GTP (MNXM1103553; chebi:37565), C10H12N5O14P3, charge -4, SMILES NC1=NC2=C(N=CN2[C@@H]2O[C@H](COP(=O)([O-])OP(=O)([O-])OP(=O)([O-])[O-])[C@@H](O)[C@H]2O)C(=O)N1
- dADP (MNXM735047; chebi:57667), C10H12N5O9P2, charge -3, SMILES NC1=NC=NC2=C1N=CN2[C@H]1C[C@H](O)[C@@H](COP(=O)([O-])OP(=O)([O-])[O-])O1

The same reaction in each source database:
- Rhea 79871: dADP + GTP = dATP + GDP
